Caption: Glioblastoma stem cells are characterized by self-renewal, the potential for specialization to multiple lineages and aberrant transdifferentiation. Wnt5A expression most likely activates the Wnt/Ca2+pathway via autocrine signalling, leading to their differentiation into endothelial-like cells. The lineage reprograming capacity of these cells remains a mystery. Will they respond to drugs targeting their endothelial-like phenotypes by going back to an undifferentiated state or switching their lineage? To what extent are the hallmarks of cancer stem cells preserved in these endothelial-like cells?
Paper: Rogue one: another faction of the Wnt empire implicated in assisting GBM progression. Riasat Ahsan, et al. Transl Cancer Res. 2017 Mar;6(Suppl 2):S321-S327. PMC6338446, Figure 2
Pathway figure: Glioblastoma stem cells are characterized by self-renewal
